SynGO synapse annotation of Ppp1r9a
Organism: Rattus norvegicus
Type: Gene Ontology causal activity model
Rationale: Neurabin is a known actin-binding protein (see Additional literature and others). Fig. 3: Expression of GFPNrbI(1-287) Increases Spine Length and Density Fig. 4: Actin Binding Domain of NrbI Is Sufficient for Spine Morphogenesis Fig. 5: GFP-NrbI(1-287) Causes Actin Polymerization Fig. 8. Spines Expressing GFPNrbI(1-287) Exhibited Increased Motility Together this shows that neurabin is a regulator of postsynaptic actin structure. Since there is no real mentioning of a stimulus, I chose the more general term 'postsynaptic actin cytoskeleton organization (GO:0098974)' rather than 'regulation of modification of postsynaptic actin cytoskeleton (GO:1905274)'. Experimental description: - Rat neurons are used: "Hippocampal slices were prepared from P6 or P7 rats as described" - Species of overexpressed Neurabin 1 traced back to PMID:12052877 "...were generated by PCR with full-length rat NrbI cDNA as template "
Gene products: Ppp1r9a

Annotated activities:
1. activity of Ppp1r9a [fluorescence recovery after photobleaching, microscopy, over expression analysis: PMID 15473970]
   part of: postsynaptic actin cytoskeleton organization (occurs in glutamatergic synapse (part of hippocampal formation)) [PMID 15473970]